# PreQ1 regulon

Organism: Bacillus clausii KSM-K16
Source: RegPrecise 3
Regulator type: RNA regulatory element
Size: 5 genes in 2 operons
Method: comparative genomics reconstruction; positions are relative to the first gene's start codon

Regulated operons:
- queC-queD-queE-queF. Element: GAAAGAAGAGGTTCG... at -88 (score 46). Genes: queC (ABC2129): Queuosine Biosynthesis QueC ATPase; queD (ABC2128): Queuosine biosynthesis QueD, PTPS-I; queE (ABC2127): Queuosine Biosynthesis QueE Radical SAM; queF (ABC2126): NADPH dependent preQ0 reductase.
- ypdP. Element: CAACAACGCAGTTCG... at -55 (score 30.4). Genes: ypdP (ABC0888): Substrate-specific component YpdP (COG1738) of predicted queuosine-regulated ECF transporter.

Biological process: Queuosine biosynthesis
Effector: Pre-queuosine1
Regulator family: RF00522
Regulog: PreQ1 - Bacillales
